Curated chemical-gene interactions, Comparative Toxicogenomics Database
Organism: Homo sapiens

Interactions in context:
- the compound inhibits the reaction [ABCA8 protein results in increased uptake of estradiol-17 beta-glucuronide] (PMID 12379217)

Compound: dofequidar (MeSH C087719)
